Enzyme: Transferred to 3.5.99.15
EC 4.3.3.3
Class: Lyases > Carbon-nitrogen lyases > Amine-lyases

[Comment]
  Transferred entry: deacetylisoipecoside synthase. Now EC 3.5.99.15, deacetylisoipecoside synthase

[History]
  EC 4.3.3.3 created 2000, deleted 2024
